Organism: Homo sapiens
Source: ICELLNET, subfamily

Members (32):
- CD72, DCBLD2, ERBB2, KDR, MET, NRP1, NRP2, PLXNA1, PLXNA2, PLXNA3, PLXNA4, PLXNB1, PLXNB2, PLXNB3, PLXNC1, PLXND1, PTPRC, SEMA3A, SEMA3B, SEMA3C, SEMA3E, SEMA3F, SEMA3G, SEMA4A, SEMA4B, SEMA4C, SEMA4D, SEMA5A, SEMA6A, SEMA6B, SEMA6D, SEMA7A

Category: Semaphorin